Pyrethrins
Pediculus humanus capitis, Comparative Toxicogenomics Database, MeSH D011722

Interactions in context:
- SCN1A protein affects the susceptibility to Pyrethrins (PMID 20487671)
